Possible Homo sapiens genes, matched automatically to the figure's text: ATR, ACE, ACE2
Possible Mus musculus genes, matched automatically to the figure's text: Atr, Ace, Ace2

Caption: Balance of the RAAS and Impact of Age, Disease, SARS-CoV-2, and ACE inhibitors and ARBsA: In younger and healthier individuals (e.g. children), the RAAS is in balance: blood pressure is appropriate and no disease develops.B: With advancing age and in various disease states (e.g. hypertension), there is a shift towards the ACE/Ang II pathway.C: ACEi and ARB block the ACE/Ang II pathway and shift the RAAS towards ACE2/Ang-(1–7).D: SARS-CoV-2-induced ACE2 downregulation could stimulate a shift towards the ACE/Ang II pathway to propagate acute lung injury in COVID-19.E: In patients with COVID-19, ACEi and ARB therapy could block the ACE/Ang II pathway and shift the RAAS towards the ACE2/Ang-(1–7) pathway to mitigate lung injury.Pro-inflammatory and pro-fibrotic pathway in red, anti-inflammatory and anti-fibrotic pathway in blue. Dashed lines indicate decreased pathway activity. ACE, angiotensin-converting enzyme; ACEi, ACE inhibitors; Ang, angiotensin; ARB, angiotensin II receptor blocker; AT1R, Ang II type 1 receptor; COVID-19, coronavirus disease 2019; MasR, Mas receptor; RAAS, renin-angiotensin-aldosterone system; SARS-CoV-2, severe acute respiratory syndrome coronavirus 2.
Paper: ACE2, COVID-19, and ACE Inhibitor and ARB Use during the Pandemic: The Pediatric Perspective. Andrew M. South, et al. Hypertension. ;76(1):16-22. PMC7289676, F1
Pathway figure: ACE2, COVID-19, and ACE Inhibitor and ARB Use during the Pandemic: The Pediatric Perspective
